Reaction catalysed:
- deacetoxycephalosporin C + 2-oxoglutarate + O2 = deacetylcephalosporin C + succinate + CO2
Rhea reactions: deacetoxycephalosporin C + 2-oxoglutarate + O2 = deacetylcephalosporin C + succinate + CO2 (RHEA:16805)
Cofactors recorded on its proteins: Fe cation (3), L-ascorbate (1)
Pathways recorded on its proteins:
- Antibiotic biosynthesis; cephalosporin C biosynthesis (3)

Swiss-Prot proteins (3 in 3 organisms):
- Amycolatopsis lactamdurans (Nocardia lactamdurans): cefF (P42219)
- Hapsidospora chrysogena (Acremonium chrysogenum): CEFEF (P11935)
- Streptomyces clavuligerus: cefF (P42220)

This is EC 1.14.11.26, deacetoxycephalosporin-C hydroxylase.
Other names: 3'-methylcephem hydroxylase; DACS; DAOC hydroxylase; deacetoxycephalosporin C hydroxylase; deacetylcephalosporin C synthase
Class: Oxidoreductases (EC 1.-.-.-) > Acting on paired donors, with incorporation or reduction of molecular oxygen. The oxygen incorporated need not be derived from O2 (EC 1.14.-.-) > With 2-oxoglutarate as one donor, and incorporation of one atom each of oxygen into both donors (EC 1.14.11.-)
Comments:
- The enzyme can also use 3-exomethylenecephalosporin C as a substrate to form deacetoxycephalosporin C, although more slowly.
- In Acremonium chrysogenum, the enzyme forms part of a bifunctional protein along with EC 1.14.20.1.
- It is a separate enzyme in Streptomyces clavuligerus.
